D-alanine biosynthesis in Coxiella burnetii (strain CbuK_Q154) (Coxiella burnetii (strain Q154))

Class: Amino-acid biosynthesis

Sub-pathway: D-alanine from L-alanine
Step 1 of 1: Alanine racemase, gene alr (CbuK_0736), UniProt B6J6U2, EC 5.1.1.1
  L-alanine = D-alanine [RHEA:20249]
  Cofactors: pyridoxal 5'-phosphate
  Function: Catalyzes the interconversion of L-alanine and D-alanine. May also act on other amino acids.
  Evidence for the pathway: by sequence model
